A biochemical reaction

[Equation]
ATP + Delta4-Dafachronic acid + CoA <=> AMP + Diphosphate + (25S)-3-Oxocholest-4-en-26-oyl-CoA

[Compounds]
- ATP (C00002, C10H16N5O13P3)
- CoA (C00010, C21H36N7O16P3S)
- Diphosphate (C00013, H4P2O7)
- AMP (C00020, C10H14N5O7P)
- (25S)-3-Oxocholest-4-en-26-oyl-CoA (C20840, C48H76N7O18P3S)
- Delta4-Dafachronic acid (C21076, C27H42O3)

[Substrate-product pairs]
- CoA / (25S)-3-Oxocholest-4-en-26-oyl-CoA (RC00004)
- (25S)-3-Oxocholest-4-en-26-oyl-CoA / Delta4-Dafachronic acid (RC00137)

[Pathways]
- Steroid degradation (map00984)
- Microbial metabolism in diverse environments (map01120)

Name of this reaction: (25S)-3-oxocholest-4-en-26-oate:CoA ligase (AMP-forming)
KEGG reaction R10770

[Enzymes]
- 3-oxocholest-4-en-26-oate---CoA ligase (EC 6.2.1.42)

[Orthologs]
- 3-oxocholest-4-en-26-oate---CoA ligase (fadD19, K18688)

[Cross-references]
- RHEA: 29294
